MNXR205742: reaction in the MetaNetX namespace

Reaction: tRNA-Pseudouridine (MNXM1563854) = tRNA-Uridine (MNXM1563856)
Mass and charge balanced.

The same reaction in each source database:
- VMH HMR_9524: tRNA-Pseudouridine => tRNA-Uridine
